Mrps17 (MGI:MGI:1913508)
GO-CAM causal activity model. Organism: Mus musculus.

Other statements:
- Mrps17 (located in mitochondrion (part of brain)) [high throughput direct assay: PMID 14651853]
- Mrps17 (located in mitochondrion (part of heart)) [high throughput direct assay: PMID 14651853]
- Mrps17 (located in mitochondrion (part of liver)) [high throughput direct assay: PMID 14651853]
- Mrps17 (located in mitochondrion (part of metanephros)) [high throughput direct assay: PMID 14651853]
- Mrps17 (located in mitochondrion) [high throughput direct assay: PMID 18614015]